EC 3.2.1.81, beta-agarase (SABIO-RK enzyme)
Other names: agarose 4-glycanohydrolase; agarase (ambiguous); AgaA; AgaB; endo-beta-agarase; agarose 3-glycanohydrolase (incorrect)
Class: Hydrolases > Glycosidases > Hydrolysing O-glycosyl compounds

Reactions measured:
- H2O + Agarose <-> Neoagarotetraose + Neoagarobiose
- H2O + Neoagarotetraose <-> 2 Neoagarobiose